Organism: Homo sapiens
Category: Metabolite Pathway / Metabolic

## Reactions
1. Glycine + Succinyl-CoA => 5-Aminolevulinic acid + Carbon dioxide; catalyst: 5-aminolevulinate synthase, nonspecific, mitochondrial (ALAS1); EC 2.3.1.37; in Cytosol
2. 5-Aminolevulinic acid => Porphobilinogen + 2 Water; catalyst: Delta-aminolevulinic acid dehydratase (ALAD); EC 4.2.1.24; in Cytosol
3. 4 Porphobilinogen + Water => 4 Ammonia + Hydroxymethylbilane; catalyst: Porphobilinogen deaminase (HMBS); EC 2.5.1.61; in Cytosol
4. Hydroxymethylbilane => Uroporphyrinogen III + Water; catalyst: Uroporphyrinogen-III synthase (UROS); EC 4.2.1.75; in Cytosol
5. Uroporphyrinogen III => Uroporphyrin III; in Cytosol
6. Uroporphyrinogen III => 4 Carbon dioxide + Coproporphyrinogen III; catalyst: Uroporphyrinogen decarboxylase (UROD); EC 4.1.1.37; in Cytosol
7. Transport: Coproporphyrinogen III [Cytosol] => Coproporphyrinogen III [Mitochondrion]
8. Coproporphyrinogen III => Coproporphyrin III; in Cytosol
9. Hydroxymethylbilane => Uroporphyrinogen I; in Cytosol
10. Uroporphyrinogen I => 4 Carbon dioxide + Coproporphyrinogen I; catalyst: Uroporphyrinogen decarboxylase (UROD); EC 4.1.1.37; in Cytosol
11. Coproporphyrinogen I => Coproporphyrin I; in Cytosol
12. Uroporphyrinogen I => Uroporphyrin I; in Cytosol
13. 2 Water + 4 Fe3+ => 4 Fe2+ + 4 Hydrogen + Oxygen; catalyst: Ferritin, mitochondrial (FTMT); EC 1.16.3.1; in Mitochondrion
14. Coproporphyrinogen III + 2 Hydrogen + Oxygen => 2 Carbon dioxide + 2 Water + Protoporphyrinogen IX; catalyst: Coproporphyrinogen-III oxidase, mitochondrial (CPOX); EC 1.3.3.3; in Mitochondrion
15. 3 Oxygen + Protoporphyrinogen IX => Protoporphyrin IX + 3 Hydrogen peroxide; catalyst: Protoporphyrinogen oxidase (PPOX); EC 1.3.3.4
16. Transport: Protoporphyrin IX [Mitochondrial Matrix] => Protoporphyrin IX [Mitochondrial Inner Membrane]
17. Fe2+ + Protoporphyrin IX => 2 Hydrogen + Heme; catalyst: Ferrochelatase, mitochondrial (FECH); EC 4.99.1.1; in Mitochondrion
18. Transport: Heme [Mitochondrion] => Heme [Cytosol]
19. Transport: Heme [Mitochondrion] => Heme [Cytoplasm]; transporter: Feline leukemia virus subgroup C receptor-related protein 2 (FLVCR2)
20. Farnesyl pyrophosphate + Heme => Heme O; catalyst: Protoheme IX farnesyltransferase, mitochondrial (COX10); EC 2.5.1.-; in Cytosol
21. Heme O => Heme A; catalyst: Cytochrome c oxidase assembly protein COX15 homolog (COX15); in Mitochondrion
22. 3 Oxygen + 3 AH2 + Heme => 3 A + Fe2+ + Biliverdin + Carbon monoxide + 3 Water; catalyst: Heme oxygenase 1 (HMOX1); EC 1.14.99.3; in Cytosol
23. NAD + Biliverdin => NADH + Bilirubin; catalyst: Biliverdin reductase A (BLVRA); EC 1.3.1.24; in Cytosol
24. Bilirubin + Uridine diphosphate glucuronic acid => Uridine 5'-diphosphate + Bilirubin diglucuronide; catalyst: UDP-glucuronosyltransferase 2B11 (UGT2B11); EC 2.4.1.17; in Cytosol
25. Bilirubin diglucuronide + Water => Alcohol + Urobilinogen; catalyst: Beta-glucuronidase (GUSB); EC 3.2.1.31; in Cytosol

## Linked pathways
Glycine and Serine Metabolism (SMP0000004) via Glycine

## Proteins
5-aminolevulinate synthase, nonspecific, mitochondrial (ALAS1, P13196); Uroporphyrinogen-III synthase (UROS, P10746); UDP-glucuronosyltransferase 2B11 (UGT2B11, O75310); Porphobilinogen deaminase (HMBS, P08397); Uroporphyrinogen decarboxylase (UROD, P06132); Coproporphyrinogen-III oxidase, mitochondrial (CPOX, P36551); Feline leukemia virus subgroup C receptor-related protein 2 (FLVCR2, Q9UPI3); Biliverdin reductase A (BLVRA, P53004); Beta-glucuronidase (GUSB, P08236); Ferritin, mitochondrial (FTMT, Q8N4E7); Protoheme IX farnesyltransferase, mitochondrial (COX10, Q12887); Ferrochelatase, mitochondrial (FECH, P22830); Delta-aminolevulinic acid dehydratase (ALAD, P13716); Cytochrome c oxidase assembly protein COX15 homolog (COX15, Q7KZN9); Protoporphyrinogen oxidase (PPOX, P50336); Heme oxygenase 1 (HMOX1, P09601)

## Metabolites
5-Aminolevulinic acid; A; AH2; Alcohol; Ammonia; Bilirubin; Bilirubin diglucuronide; Biliverdin; Carbon dioxide; Carbon monoxide; Coproporphyrin I; Coproporphyrin III; Coproporphyrinogen I; Coproporphyrinogen III; Farnesyl pyrophosphate; Fe2+; Fe3+; Glycine; Heme; Heme A; Heme O; Hydrogen; Hydrogen peroxide; Hydroxymethylbilane; NAD; NADH; Oxygen; Porphobilinogen; Protoporphyrin IX; Protoporphyrinogen IX; Succinyl-CoA; Uridine 5'-diphosphate; Uridine diphosphate glucuronic acid; Urobilinogen; Uroporphyrin I; Uroporphyrin III; Uroporphyrinogen I; Uroporphyrinogen III; Water

## Summary
This pathway depicts the synthesis and breakdown of porphyrin. The porphyrin ring is the framework for the heme molecule, the pigment in hemoglobin and red blood cells. The first reaction in porphyrin ring biosynthesis takes place in the mitochondria and involves the condensation of glycine and succinyl-CoA by delta-aminolevulinic acid synthase (ALAS). Delta-aminolevulinic acid (ALA) is also called 5-aminolevulinic acid. Following its synthesis, ALA is transported into the cytosol, where ALA dehydratase (also called porphobilinogen synthase) dimerizes 2 molecules of ALA to produce porphobilinogen. The next step in the pathway involves the condensation of 4 molecules of porphobilinogen to produce hydroxymethylbilane (also known as HMB). The enzyme that catalyzes this condensation is known as porphobilinogen deaminase (PBG deaminase). This enzyme is also called hydroxymethylbilane synthase or uroporphyrinogen I synthase. Hydroxymethylbilane (HMB) has two main fates. Most frequently it is enzymatically converted into uroporphyrinogen III, the next intermediate on the path to heme. This step is mediated by two enzymes: uroporphyrinogen synthase and uroporphyrinogen III cosynthase. Hydroxymethylbilane can also be non-enzymatically cyclized to form uroporphyrinogen I. In the cytosol, the uroporphyrinogens (uroporphyrinogen III or uroporphyrinogen I) are decarboxylated by the enzyme uroporphyrinogen decarboxylase. These new products have methyl groups in place of the original acetate groups and are known as coproporphyrinogens. Coproporphyrinogen III is the most important intermediate in heme synthesis. Coproporphyrinogen III is transported back from the cytosol into the interior of the mitochondria, where two propionate residues are decarboxylated (via coproporphyrinogen-III oxidase), which results in vinyl substituents on the 2 pyrrole rings. The resulting product is called protoporphyrinogen IX. The protoporphyrinogen IX is then converted into protoporphyrin IX by another enzyme called protoporphyrinogen IX oxidase. The final reaction in heme synthesis also takes place within the mitochondria and involves the insertion of the iron atom into the ring system generating the molecule known heme b. The enzyme catalyzing this reaction is known as ferrochelatase. The largest repository of heme in the body is in red blood cells (RBCs). RBCs have a life span of about 120 days. When the RBCs have reached the end of their useful lifespan, the cells are engulfed by macrophages and their constituents recycled or disposed of. Heme is broken down when the heme ring is opened by the enzyme known as heme oxygenase, which is found in the endoplasmic reticulum of the macrophages. The oxidation process produces the linear tetrapyrrole biliverdin, ferric iron (Fe3+), and carbon monoxide (CO). The carbon monoxide (which is toxic) is eventually discharged through the lungs. In the next reaction, a second methylene group (located between rings III and IV of the porphyrin ring) is reduced by the enzyme known as biliverdin reductase, producing bilirubin. Bilirubin is significantly less extensively conjugated than biliverdin. This reduction causes a change in the colour of the molecule from blue-green (biliverdin) to yellow-red (bilirubin). In hepatocytes, bilirubin-UDP-glucuronyltransferase (bilirubin-UGT) adds two additional glucuronic acid molecules to bilirubin to produce the more water-soluble version of the molecule known as bilirubin diglucuronide. In most individuals, intestinal bilirubin is acted on by the gut bacteria to produce the final porphyrin products, urobilinogens and stercobilins. These are excreted in the feces. The stercobilins oxidize to form brownish pigments which lead to the characteristic brown colour found in normal feces. Some of the urobilinogen produced by the gut bacteria is reabsorbed and re-enters the circulation. These urobilinogens are converted into urobilins that are then excreted in the urine which cause the yellowish colour in urine.

## References
PMID 2263504, PMID 3671094, PMID 15489334, PMID 17966070, PMID 1716854

Pathway: Porphyrin Metabolism (SMP0000024, PW000158)